Pathway figure: Main IAA biosynthetic pathway and proposed IAA metabolic pathways in Arabidopsis
Paper: UGT74D1 Catalyzes the Glucosylation of 2-Oxindole-3-Acetic Acid in the Auxin Metabolic Pathway in Arabidopsis. Keita Tanaka, et al. Plant Cell Physiol. 2014 Jan;55(1):218-228. PMC3894777, F1

Caption: Main IAA biosynthetic pathway and proposed IAA metabolic pathways in Arabidopsis. Genes encoding IAA biosynthetic and metabolic enzymes identified in Arabidopsis are shown in bold. The red arrow indicates a novel reaction step catalyzed by UGT74D1. The green arrows indicate the proposed reaction steps catalyzed by previously characterized UGTs.
